4,4,',4'',4'''-(carbonylbis(imino-5,1,3-benzenetriylbis(carbonylimino)))tetrakis(benzene-1,3-disulfonate)
Homo sapiens, Comparative Toxicogenomics Database, MeSH C110258

Interactions in context:
- 4,4,',4'',4'''-(carbonylbis(imino-5,1,3-benzenetriylbis(carbonylimino)))tetrakis(benzene-1,3-disulfonate) inhibits the reaction [bisphenol A results in increased expression of ITGB1 protein] (PMID 30611077)

Effects on cell and tissue processes:
- 4,4,',4'',4'''-(carbonylbis(imino-5,1,3-benzenetriylbis(carbonylimino)))tetrakis(benzene-1,3-disulfonate) inhibits the reaction [bisphenol A results in increased cell population proliferation], in Testis, Cell Line, Tumor (PMID 19654912)
- 4,4,',4'',4'''-(carbonylbis(imino-5,1,3-benzenetriylbis(carbonylimino)))tetrakis(benzene-1,3-disulfonate) inhibits the reaction [Bongkrekic Acid results in increased neutrophil extracellular trap], in Neutrophils (PMID 39730015)
- 4,4,',4'',4'''-(carbonylbis(imino-5,1,3-benzenetriylbis(carbonylimino)))tetrakis(benzene-1,3-disulfonate) affects the reaction [bisphenol A results in increased wound healing, spreading of cells], in Mammary Glands, Human, Cell Line, Tumor (PMID 30611077)
